Organism: Enterococcus faecalis V583
Source: RegPrecise 3
Regulator type: Transcription factor
Regulation mode: repressor
Size: 8 genes in 4 operons
Method: comparative genomics reconstruction; positions are relative to the first gene's start codon

Regulated operons:
- mntH. Site: TATTTTAGGTGTACCTAAAATA at -90 (score 6.6). Genes: mntH (EF1057): Manganese transport protein, NRAMP family.
- mntA-mntB-mntC. Site: AAATTTAGGCTTGACTAAAATA at -78 (score 6). Genes: mntA (EF0575): Manganese ABC transporter, ATP-binding protein; mntB (EF0576): Manganese ABC transporter, inner membrane permease protein; mntC (EF0577): Manganese ABC transporter, periplasmic-binding protein.
- mntA-mntB-mntC. Sites: GTATTTAGGTGCGCCTAAAAAT at -88 (score 6.1); ATTTTAAGGCAAACCTAAAAAA at -33 (score 5.8). Genes: mntA (EF2074): Manganese ABC transporter, ATP-binding protein; mntB (EF2075): Manganese ABC transporter, inner membrane permease protein; mntC (EF2076): Manganese ABC transporter, periplasmic-binding protein.
- mntH. Site: ATTTTTAGGTGTGCCTAAAAGT at -57 (score 6). Genes: mntH (EF1901): Manganese transport protein, NRAMP family.

Regulon: MntR regulon
Biological process: Manganese homeostasis
Effector: Manganese ion, (Mn2+)
Regulator family: DtxR
Regulator locus tag: EF1005
Regulog: MntR - Enterococcaceae
